2-(S-pantetheinyl)-carbapenam-3-carboxylate methyltransferase
Rhea reaction RHEA:79663

Enzyme classification: EC 2.1.1.394, 2-(S-pantetheinyl)-carbapenam-3-carboxylate methyltransferase
Equation: (2R,3R,5S,6R)-6-(methyl)-2-(S-pantetheinyl)-carbapenam-3-carboxylate + AH2 + 2 S-adenosyl-L-methionine = (2R,3R,5S,6R)-6-(ethyl)-2-(S-pantetheinyl)-carbapenam-3-carboxylate + 5'-deoxyadenosine + L-methionine + A + S-adenosyl-L-homocysteine + 2 H(+)
Left side:
- (2R,3R,5S,6R)-6-(methyl)-2-(S-pantetheinyl)-carbapenam-3-carboxylate: CHEBI:230521; formula C19H30N3O7S, charge -1; SMILES C[C@H]1C(=O)N2[C@H](C(=O)[O-])[C@H](SCCNC(=O)CCNC(=O)[C@H](O)C(C)(C)CO)C[C@@H]12
- AH2 [hydrogen donor]: CHEBI:17499; formula H2R, charge 0; SMILES [H]*[H]
- 2 x S-adenosyl-L-methionine [S-adenosyl-L-methionine zwitterion]: CHEBI:59789; formula C15H23N6O5S, charge 1; SMILES C[S+](CC[C@H]([NH3+])C(=O)[O-])C[C@H]1O[C@@H](n2cnc3c(N)ncnc32)[C@H](O)[C@@H]1O
Right side:
- (2R,3R,5S,6R)-6-(ethyl)-2-(S-pantetheinyl)-carbapenam-3-carboxylate: CHEBI:230522; formula C20H32N3O7S, charge -1; SMILES CC[C@H]1C(=O)N2[C@H](C(=O)[O-])[C@H](SCCNC(=O)CCNC(=O)[C@H](O)C(C)(C)CO)C[C@@H]12
- 5'-deoxyadenosine: CHEBI:17319; formula C10H13N5O3, charge 0; SMILES C[C@H]1O[C@@H](n2cnc3c(N)ncnc32)[C@H](O)[C@@H]1O
- L-methionine [L-methionine zwitterion]: CHEBI:57844; formula C5H11NO2S, charge 0; SMILES CSCC[C@H]([NH3+])C(=O)[O-]
- A [hydrogen acceptor]: CHEBI:13193; formula R, charge 0; SMILES *
- S-adenosyl-L-homocysteine [S-adenosyl-L-homocysteine zwitterion]: CHEBI:57856; formula C14H20N6O5S, charge 0; SMILES Nc1ncnc2c1ncn2[C@@H]1O[C@H](CSCC[C@H]([NH3+])C(=O)[O-])[C@@H](O)[C@H]1O
- 2 x H(+) [hydron]: CHEBI:15378; formula H, charge 1; SMILES [H+]
Reaction SMILES (left to right): [H][C@]1(C)C(=O)N2[C@H](C(=O)[O-])[C@H](SCCNC(=O)CCNC(=O)[C@H](O)C(C)(C)CO)C[C@]21[H].[H]*[H].C[S+](CC[C@H]([NH3+])C(=O)[O-])C[C@H]1O[C@@H](N2C=NC3=C2N=CN=C3N)[C@H](O)[C@@H]1O.C[S+](CC[C@H]([NH3+])C(=O)[O-])C[C@H]1O[C@@H](N2C=NC3=C2N=CN=C3N)[C@H](O)[C@@H]1O>>[H][C@]1(CC)C(=O)N2[C@H](C(=O)[O-])[C@H](SCCNC(=O)CCNC(=O)[C@H](O)C(C)(C)CO)C[C@]21[H].C[C@H]1O[C@@H](N2C=NC3=C(N)N=CN=C32)[C@H](O)[C@@H]1O.CSCC[C@H]([NH3+])C(=O)[O-].*.NC1=NC=NC2=C1N=CN2[C@@H]1O[C@H](CSCC[C@H]([NH3+])C(=O)[O-])[C@@H](O)[C@H]1O.[H+].[H+]
Status: approved, chemically balanced.
Cross-references: MetaCyc RXN-24220; KEGG R13358
Comment: Multi-step reaction: RHEA:76295 + RHEA:81911 + RHEA:76471

Enzymes curated in Swiss-Prot (1 proteins, 1 organisms):
- Streptantibioticus cattleyicolor (strain ATCC 35852 / DSM 46488 / JCM 4925 / NBRC 14057 / NRRL 8057) (Streptomyces cattleya): thnK, 2-(S-pantetheinyl)-carbapenam-3-carboxylate methyltransferase (Q83XP3; physiological direction left-to-right; experimental; PMID:26240322, PMID:31774078)

Literature: PMID:26240322
